4-hydroxy-tetrahydrodipicolinate reductase
Rhea reaction RHEA:35331 (part 3 of 3)

- Pseudomonas aeruginosa (strain UCBPP-PA14): dapB, 4-hydroxy-tetrahydrodipicolinate reductase (Q02FR3; by sequence model)
- Pseudomonas amygdali pv. tabaci (Pseudomonas syringae pv. tabaci): dapB, 4-hydroxy-tetrahydrodipicolinate reductase (Q52419; by sequence model)
- Pseudomonas entomophila (strain DSM 28517 / CCUG 61470 / CECT 7985 / L48): dapB, 4-hydroxy-tetrahydrodipicolinate reductase (Q1IF57; by sequence model)
- Pseudomonas fluorescens (strain ATCC BAA-477 / NRRL B-23932 / Pf-5): dapB, 4-hydroxy-tetrahydrodipicolinate reductase (Q4KIG9; by sequence model)
- Pseudomonas fluorescens (strain Pf0-1): dapB, 4-hydroxy-tetrahydrodipicolinate reductase (Q3KI98; by sequence model)
- Pseudomonas fluorescens (strain SBW25): dapB, 4-hydroxy-tetrahydrodipicolinate reductase (Q84CP9; by sequence model)
- Pseudomonas paraeruginosa (strain DSM 24068 / PA7) (Pseudomonas aeruginosa (strain PA7)): dapB, 4-hydroxy-tetrahydrodipicolinate reductase (A6VCL6; by sequence model)
- Pseudomonas putida (strain ATCC 47054 / DSM 6125 / CFBP 8728 / NCIMB 11950 / KT2440): dapB, 4-hydroxy-tetrahydrodipicolinate reductase (Q88DU4; by sequence model)
- Pseudomonas putida (strain ATCC 700007 / DSM 6899 / JCM 31910 / BCRC 17059 / LMG 24140 / F1): dapB, 4-hydroxy-tetrahydrodipicolinate reductase (A5W9A1; by sequence model)
- Pseudomonas putida (strain GB-1): dapB, 4-hydroxy-tetrahydrodipicolinate reductase (B0KIS3; by sequence model)
- Pseudomonas putida (strain W619): dapB, 4-hydroxy-tetrahydrodipicolinate reductase (B1J256; by sequence model)
- Pseudomonas savastanoi pv. phaseolicola (strain 1448A / Race 6) (Pseudomonas syringae pv. phaseolicola (strain 1448A / Race 6)): dapB, 4-hydroxy-tetrahydrodipicolinate reductase (Q48E64; by sequence model)
- Pseudomonas syringae pv. syringae (strain B728a): dapB, 4-hydroxy-tetrahydrodipicolinate reductase (Q4ZNP9; by sequence model)
- Pseudomonas syringae pv. tomato (strain ATCC BAA-871 / DC3000): dapB, 4-hydroxy-tetrahydrodipicolinate reductase (Q87WP2; by sequence model)
- Psychrobacter arcticus (strain DSM 17307 / VKM B-2377 / 273-4): dapB, 4-hydroxy-tetrahydrodipicolinate reductase (Q4FVQ6; by sequence model)
- Ralstonia nicotianae (strain ATCC BAA-1114 / GMI1000) (Ralstonia solanacearum): dapB, 4-hydroxy-tetrahydrodipicolinate reductase (Q8XVT2; by sequence model)
- Ralstonia pickettii (strain 12J): dapB, 4-hydroxy-tetrahydrodipicolinate reductase (B2UCA2; by sequence model)
- Rhizobium meliloti (Ensifer meliloti) (Sinorhizobium meliloti): dapB, 4-hydroxy-tetrahydrodipicolinate reductase (O69783)
- Rhizobium meliloti (strain 1021) (Ensifer meliloti) (Sinorhizobium meliloti): dapB, 4-hydroxy-tetrahydrodipicolinate reductase (P58326; by sequence model)
- Rhizobium rhizogenes (strain K84 / ATCC BAA-868) (Agrobacterium radiobacter): dapB, 4-hydroxy-tetrahydrodipicolinate reductase (B9J6R4; by sequence model)
- Rhodopirellula baltica (strain DSM 10527 / NCIMB 13988 / SH1): dapB, 4-hydroxy-tetrahydrodipicolinate reductase (Q7UJD7; by sequence model)
- Rhodopseudomonas palustris (strain ATCC BAA-98 / CGA009): dapB, 4-hydroxy-tetrahydrodipicolinate reductase (Q6NCX8; by sequence model)
- Rhodopseudomonas palustris (strain BisA53): dapB, 4-hydroxy-tetrahydrodipicolinate reductase (Q07UT2; by sequence model)
- Rhodopseudomonas palustris (strain BisB18): dapB, 4-hydroxy-tetrahydrodipicolinate reductase (Q21CH6; by sequence model)
- Rhodopseudomonas palustris (strain BisB5): dapB, 4-hydroxy-tetrahydrodipicolinate reductase (Q13E66; by sequence model)
- Rhodopseudomonas palustris (strain HaA2): dapB, 4-hydroxy-tetrahydrodipicolinate reductase (Q2J314; by sequence model)
- Rhodopseudomonas palustris (strain TIE-1): dapB, 4-hydroxy-tetrahydrodipicolinate reductase (B3Q978; by sequence model)
- Rickettsia africae (strain ESF-5): dapB, 4-hydroxy-tetrahydrodipicolinate reductase (C3PMI6; by sequence model)
- Rickettsia akari (strain Hartford): dapB, 4-hydroxy-tetrahydrodipicolinate reductase (A8GMB6; by sequence model)
- Rickettsia bellii (strain OSU 85-389): dapB, 4-hydroxy-tetrahydrodipicolinate reductase (A8GV42; by sequence model)
- Rickettsia bellii (strain RML369-C): dapB, 4-hydroxy-tetrahydrodipicolinate reductase (Q1RHE5; by sequence model)
- Rickettsia canadensis (strain McKiel): dapB, 4-hydroxy-tetrahydrodipicolinate reductase (A8EXL6; by sequence model)
- Rickettsia conorii (strain ATCC VR-613 / Malish 7): dapB, 4-hydroxy-tetrahydrodipicolinate reductase (Q92J79; by sequence model)
- Rickettsia felis (strain ATCC VR-1525 / URRWXCal2) (Rickettsia azadi): dapB, 4-hydroxy-tetrahydrodipicolinate reductase (Q4UKE7; by sequence model)
- Rickettsia peacockii (strain Rustic): dapB, 4-hydroxy-tetrahydrodipicolinate reductase (C4K0R8; by sequence model)
- Rickettsia prowazekii (strain Madrid E): dapB, 4-hydroxy-tetrahydrodipicolinate reductase (Q9ZE14; by sequence model)
- Rickettsia rickettsii (strain Sheila Smith): dapB, 4-hydroxy-tetrahydrodipicolinate reductase (A8GQX3; by sequence model)
- Rickettsia typhi (strain ATCC VR-144 / Wilmington): dapB, 4-hydroxy-tetrahydrodipicolinate reductase (Q68XM0; by sequence model)
- Rippkaea orientalis (strain PCC 8801 / RF-1) (Cyanothece sp. (strain PCC 8801)): dapB, 4-hydroxy-tetrahydrodipicolinate reductase (B7JW41; by sequence model)
- Roseobacter denitrificans (strain ATCC 33942 / OCh 114) (Erythrobacter sp. (strain OCh 114)) (Roseobacter denitrificans): dapB, 4-hydroxy-tetrahydrodipicolinate reductase (Q16CE5; by sequence model)
- Rubrobacter xylanophilus (strain DSM 9941 / JCM 11954 / NBRC 16129 / PRD-1): dapB, 4-hydroxy-tetrahydrodipicolinate reductase (Q1AZV2; by sequence model)
- Ruegeria pomeroyi (strain ATCC 700808 / DSM 15171 / DSS-3) (Silicibacter pomeroyi): dapB, 4-hydroxy-tetrahydrodipicolinate reductase (Q5LLT7; by sequence model)
- Ruegeria sp. (strain TM1040) (Silicibacter sp.): dapB, 4-hydroxy-tetrahydrodipicolinate reductase (Q1GKJ6; by sequence model)
- Saccharophagus degradans (strain 2-40 / ATCC 43961 / DSM 17024): dapB, 4-hydroxy-tetrahydrodipicolinate reductase (Q21H39; by sequence model)
- Salmonella agona (strain SL483): dapB, 4-hydroxy-tetrahydrodipicolinate reductase (B5F744; by sequence model)
- Salmonella arizonae (strain ATCC BAA-731 / CDC346-86 / RSK2980): dapB, 4-hydroxy-tetrahydrodipicolinate reductase (A9MR41; by sequence model)
- Salmonella choleraesuis (strain SC-B67): dapB, 4-hydroxy-tetrahydrodipicolinate reductase (Q57TJ7; by sequence model)
- Salmonella dublin (strain CT_02021853): dapB, 4-hydroxy-tetrahydrodipicolinate reductase (B5FHF8; by sequence model)
- Salmonella enteritidis PT4 (strain P125109): dapB, 4-hydroxy-tetrahydrodipicolinate reductase (B5R1Q4; by sequence model)
- Salmonella gallinarum (strain 287/91 / NCTC 13346): dapB, 4-hydroxy-tetrahydrodipicolinate reductase (B5RG99; by sequence model)
- Salmonella heidelberg (strain SL476): dapB, 4-hydroxy-tetrahydrodipicolinate reductase (B4TIG4; by sequence model)
- Salmonella newport (strain SL254): dapB, 4-hydroxy-tetrahydrodipicolinate reductase (B4T6J1; by sequence model)
- Salmonella paratyphi A (strain AKU_12601): dapB, 4-hydroxy-tetrahydrodipicolinate reductase (B5BL41; by sequence model)
- Salmonella paratyphi A (strain ATCC 9150 / SARB42): dapB, 4-hydroxy-tetrahydrodipicolinate reductase (Q5PIL9; by sequence model)
- Salmonella paratyphi B (strain ATCC BAA-1250 / SPB7): dapB, 4-hydroxy-tetrahydrodipicolinate reductase (A9MYI6; by sequence model)
- Salmonella paratyphi C (strain RKS4594): dapB, 4-hydroxy-tetrahydrodipicolinate reductase (C0Q4K5; by sequence model)
- Salmonella schwarzengrund (strain CVM19633): dapB, 4-hydroxy-tetrahydrodipicolinate reductase (B4TWQ6; by sequence model)
- Salmonella typhi: dapB, 4-hydroxy-tetrahydrodipicolinate reductase (Q8Z9L9; by sequence model)
- Salmonella typhimurium (strain LT2 / SGSC1412 / ATCC 700720): dapB, 4-hydroxy-tetrahydrodipicolinate reductase (Q8ZRX8; by sequence model)
- Serratia proteamaculans (strain 568): dapB, 4-hydroxy-tetrahydrodipicolinate reductase (A8G9M8; by sequence model)
- Shewanella amazonensis (strain ATCC BAA-1098 / SB2B): dapB, 4-hydroxy-tetrahydrodipicolinate reductase (A1S8K1; by sequence model)
- Shewanella baltica (strain OS155 / ATCC BAA-1091): dapB, 4-hydroxy-tetrahydrodipicolinate reductase (A3D7S3; by sequence model)
- Shewanella baltica (strain OS185): dapB, 4-hydroxy-tetrahydrodipicolinate reductase (A6WRU0; by sequence model)
- Shewanella baltica (strain OS195): dapB, 4-hydroxy-tetrahydrodipicolinate reductase (A9L0Q8; by sequence model)
- Shewanella baltica (strain OS223): dapB, 4-hydroxy-tetrahydrodipicolinate reductase (B8E4S9; by sequence model)
- Shewanella denitrificans (strain OS217 / ATCC BAA-1090 / DSM 15013): dapB, 4-hydroxy-tetrahydrodipicolinate reductase (Q12QJ4; by sequence model)
- Shewanella frigidimarina (strain NCIMB 400): dapB, 4-hydroxy-tetrahydrodipicolinate reductase (Q086I8; by sequence model)
- Shewanella halifaxensis (strain HAW-EB4): dapB, 4-hydroxy-tetrahydrodipicolinate reductase (B0TQB8; by sequence model)
- Shewanella loihica (strain ATCC BAA-1088 / PV-4): dapB, 4-hydroxy-tetrahydrodipicolinate reductase (A3QGV8; by sequence model)
- Shewanella oneidensis (strain ATCC 700550 / JCM 31522 / CIP 106686 / LMG 19005 / NCIMB 14063 / MR-1): dapB, 4-hydroxy-tetrahydrodipicolinate reductase (Q8EHS7; by sequence model)
- Shewanella pealeana (strain ATCC 700345 / ANG-SQ1): dapB, 4-hydroxy-tetrahydrodipicolinate reductase (A8H756; by sequence model)
- Shewanella piezotolerans (strain WP3 / JCM 13877): dapB, 4-hydroxy-tetrahydrodipicolinate reductase (B8CKF7; by sequence model)
- Shewanella putrefaciens (strain CN-32 / ATCC BAA-453): dapB, 4-hydroxy-tetrahydrodipicolinate reductase (A4Y9M3; by sequence model)
- Shewanella sediminis (strain HAW-EB3): dapB, 4-hydroxy-tetrahydrodipicolinate reductase (A8FYT6; by sequence model)
- Shewanella sp. (strain ANA-3): dapB, 4-hydroxy-tetrahydrodipicolinate reductase (A0KTT2; by sequence model)
- Shewanella sp. (strain MR-4): dapB, 4-hydroxy-tetrahydrodipicolinate reductase (Q0HLM3; by sequence model)
- Shewanella sp. (strain MR-7): dapB, 4-hydroxy-tetrahydrodipicolinate reductase (Q0HY04; by sequence model)
- Shewanella sp. (strain W3-18-1): dapB, 4-hydroxy-tetrahydrodipicolinate reductase (A1RGQ6; by sequence model)
- Shewanella woodyi (strain ATCC 51908 / MS32): dapB, 4-hydroxy-tetrahydrodipicolinate reductase (B1KRS8; by sequence model)
- Shigella boydii serotype 18 (strain CDC 3083-94 / BS512): dapB, 4-hydroxy-tetrahydrodipicolinate reductase (B2U250; by sequence model)
- Shigella boydii serotype 4 (strain Sb227): dapB, 4-hydroxy-tetrahydrodipicolinate reductase (Q326J2; by sequence model)
- Shigella dysenteriae serotype 1 (strain Sd197): dapB, 4-hydroxy-tetrahydrodipicolinate reductase (Q32K66; by sequence model)
- Shigella flexneri: dapB, 4-hydroxy-tetrahydrodipicolinate reductase (Q83SQ9; by sequence model)
- Shigella sonnei (strain Ss046): dapB, 4-hydroxy-tetrahydrodipicolinate reductase (Q3Z5X9; by sequence model)
- Shouchella clausii (strain KSM-K16) (Alkalihalobacillus clausii): dapB, 4-hydroxy-tetrahydrodipicolinate reductase (Q5WGQ4; by sequence model)
- Sinorhizobium fredii (strain NBRC 101917 / NGR234): dapB, 4-hydroxy-tetrahydrodipicolinate reductase (C3MBY7; by sequence model)
- Sinorhizobium medicae (strain WSM419) (Ensifer medicae): dapB, 4-hydroxy-tetrahydrodipicolinate reductase (A6UEW2; by sequence model)
- Sodalis glossinidius (strain morsitans): dapB, 4-hydroxy-tetrahydrodipicolinate reductase (Q2NVY2; by sequence model)
- Staphylococcus aureus (strain COL): dapB, 4-hydroxy-tetrahydrodipicolinate reductase (Q5HG24; by sequence model)
- Staphylococcus aureus (strain JH1): dapB, 4-hydroxy-tetrahydrodipicolinate reductase (A6U1L7; by sequence model)
- Staphylococcus aureus (strain JH9): dapB, 4-hydroxy-tetrahydrodipicolinate reductase (A5ISS8; by sequence model)
- Staphylococcus aureus (strain MRSA252): dapB, 4-hydroxy-tetrahydrodipicolinate reductase (Q6GH12; by sequence model)
- Staphylococcus aureus (strain MSSA476): dapB, 4-hydroxy-tetrahydrodipicolinate reductase (Q6G9G5; by sequence model)
- Staphylococcus aureus (strain MW2): dapB, 4-hydroxy-tetrahydrodipicolinate reductase (Q8NWS4; by sequence model)
- Staphylococcus aureus (strain Mu3 / ATCC 700698): dapB, 4-hydroxy-tetrahydrodipicolinate reductase (A7X273; by sequence model)
- Staphylococcus aureus (strain Mu50 / ATCC 700699): dapB, 4-hydroxy-tetrahydrodipicolinate reductase (P63893; by sequence model)
- Staphylococcus aureus (strain N315): dapB, 4-hydroxy-tetrahydrodipicolinate reductase (P63894; by sequence model)
- Staphylococcus aureus (strain NCTC 8325 / PS 47): dapB, 4-hydroxy-tetrahydrodipicolinate reductase (Q9EZ11; by sequence model)
- Staphylococcus aureus (strain Newman): dapB, 4-hydroxy-tetrahydrodipicolinate reductase (A6QGU7; by sequence model)
- Staphylococcus aureus (strain USA300 / TCH1516): dapB, 4-hydroxy-tetrahydrodipicolinate reductase (A8Z3X4; by sequence model)
- Staphylococcus aureus (strain USA300): dapB, 4-hydroxy-tetrahydrodipicolinate reductase (Q2FH42; by sequence model)
- Staphylococcus aureus (strain bovine RF122 / ET3-1): dapB, 4-hydroxy-tetrahydrodipicolinate reductase (Q2YXX3; by sequence model)
- Staphylococcus carnosus (strain TM300): dapB, 4-hydroxy-tetrahydrodipicolinate reductase (B9DP24; by sequence model)
- Staphylococcus epidermidis (strain ATCC 12228 / FDA PCI 1200): dapB, 4-hydroxy-tetrahydrodipicolinate reductase (Q8CP95; by sequence model)
- Staphylococcus epidermidis (strain ATCC 35984 / DSM 28319 / BCRC 17069 / CCUG 31568 / BM 3577 / RP62A): dapB, 4-hydroxy-tetrahydrodipicolinate reductase (Q5HPE6; by sequence model)
- Staphylococcus haemolyticus (strain JCSC1435): dapB, 4-hydroxy-tetrahydrodipicolinate reductase (Q4L6A1; by sequence model)
- Staphylococcus saprophyticus subsp. saprophyticus (strain ATCC 15305 / DSM 20229 / NCIMB 8711 / NCTC 7292 / S-41): dapB, 4-hydroxy-tetrahydrodipicolinate reductase (Q49XJ8; by sequence model)
- Stenotrophomonas maltophilia (strain K279a): dapB, 4-hydroxy-tetrahydrodipicolinate reductase (B2FQ70; by sequence model)
- Stenotrophomonas maltophilia (strain R551-3): dapB, 4-hydroxy-tetrahydrodipicolinate reductase (B4SHT7; by sequence model)
- Streptococcus gordonii (strain Challis / ATCC 35105 / BCRC 15272 / CH1 / DL1 / V288): dapB, 4-hydroxy-tetrahydrodipicolinate reductase (A8AX95; by sequence model)
- Streptococcus mutans serotype c (strain ATCC 700610 / UA159): dapB, 4-hydroxy-tetrahydrodipicolinate reductase (Q8DUL9; by sequence model)
- Streptococcus pneumoniae (strain 70585): dapB, 4-hydroxy-tetrahydrodipicolinate reductase (C1C8E8; by sequence model)
- Streptococcus pneumoniae (strain ATCC 700669 / Spain 23F-1): dapB, 4-hydroxy-tetrahydrodipicolinate reductase (B8ZLL9; by sequence model)
- Streptococcus pneumoniae (strain ATCC BAA-255 / R6): dapB, 4-hydroxy-tetrahydrodipicolinate reductase (P63896; by sequence model)
- Streptococcus pneumoniae (strain CGSP14): dapB, 4-hydroxy-tetrahydrodipicolinate reductase (B2IR75; by sequence model)
- Streptococcus pneumoniae (strain Hungary19A-6): dapB, 4-hydroxy-tetrahydrodipicolinate reductase (B1ICX7; by sequence model)
- Streptococcus pneumoniae (strain JJA): dapB, 4-hydroxy-tetrahydrodipicolinate reductase (C1CFE0; by sequence model)
- Streptococcus pneumoniae (strain P1031): dapB, 4-hydroxy-tetrahydrodipicolinate reductase (C1CLQ6; by sequence model)
- Streptococcus pneumoniae (strain Taiwan19F-14): dapB, 4-hydroxy-tetrahydrodipicolinate reductase (C1CSH7; by sequence model)
- Streptococcus pneumoniae serotype 19F (strain G54): dapB, 4-hydroxy-tetrahydrodipicolinate reductase (B5E6K0; by sequence model)
- Streptococcus pneumoniae serotype 2 (strain D39 / NCTC 7466): dapB, 4-hydroxy-tetrahydrodipicolinate reductase (Q04JJ1; by sequence model)
- Streptococcus pneumoniae serotype 4 (strain ATCC BAA-334 / TIGR4): dapB, 4-hydroxy-tetrahydrodipicolinate reductase (P63895; by sequence model)
- Streptococcus sanguinis (strain SK36): dapB, 4-hydroxy-tetrahydrodipicolinate reductase (A3CMU3; by sequence model)
- Streptococcus suis (strain 05ZYH33): dapB, 4-hydroxy-tetrahydrodipicolinate reductase (A4VUK5; by sequence model)
- Streptococcus suis (strain 98HAH33): dapB, 4-hydroxy-tetrahydrodipicolinate reductase (A4W0U7; by sequence model)
- Streptococcus thermophilus (strain ATCC BAA-250 / LMG 18311): dapB, 4-hydroxy-tetrahydrodipicolinate reductase (Q5M5P2; by sequence model)
- Streptococcus thermophilus (strain ATCC BAA-491 / LMD-9): dapB, 4-hydroxy-tetrahydrodipicolinate reductase (Q03M29; by sequence model)
- Streptococcus thermophilus (strain CNRZ 1066): dapB, 4-hydroxy-tetrahydrodipicolinate reductase (Q5M154; by sequence model)
- Streptococcus uberis (strain ATCC BAA-854 / 0140J): dapB, 4-hydroxy-tetrahydrodipicolinate reductase (B9DRX8; by sequence model)
- Streptomyces avermitilis (strain ATCC 31267 / DSM 46492 / JCM 5070 / NBRC 14893 / NCIMB 12804 / NRRL 8165 / MA-4680): dapB, 4-hydroxy-tetrahydrodipicolinate reductase (Q82K82; by sequence model)
- Streptomyces coelicolor (strain ATCC BAA-471 / A3(2) / M145): dapB, 4-hydroxy-tetrahydrodipicolinate reductase (O86836; by sequence model)
- Streptomyces griseus subsp. griseus (strain JCM 4626 / CBS 651.72 / NBRC 13350 / KCC S-0626 / ISP 5235): dapB, 4-hydroxy-tetrahydrodipicolinate reductase (B1VXZ4; by sequence model)
- Stutzerimonas stutzeri (strain A1501) (Pseudomonas stutzeri): dapB, 4-hydroxy-tetrahydrodipicolinate reductase (A4VPQ3; by sequence model)
- Sulfurimonas denitrificans (strain ATCC 33889 / DSM 1251) (Thiomicrospira denitrificans (strain ATCC 33889 / DSM 1251)): dapB, 4-hydroxy-tetrahydrodipicolinate reductase (Q30PD7; by sequence model)
- Sulfurovum sp. (strain NBC37-1): dapB, 4-hydroxy-tetrahydrodipicolinate reductase (A6Q6T6; by sequence model)
- Symbiobacterium thermophilum (strain DSM 24528 / JCM 14929 / IAM 14863 / T): dapB, 4-hydroxy-tetrahydrodipicolinate reductase (Q67P64; by sequence model)
- Synechococcus elongatus (strain ATCC 33912 / PCC 7942 / FACHB-805) (Anacystis nidulans R2): dapB, 4-hydroxy-tetrahydrodipicolinate reductase (Q31LA3; by sequence model)
- Synechococcus sp. (strain ATCC 27144 / PCC 6301 / SAUG 1402/1) (Anacystis nidulans): dapB, 4-hydroxy-tetrahydrodipicolinate reductase (Q5N0M4; by sequence model)
- Synechococcus sp. (strain CC9605): dapB, 4-hydroxy-tetrahydrodipicolinate reductase (Q3AIK8; by sequence model)
- Synechococcus sp. (strain CC9902): dapB, 4-hydroxy-tetrahydrodipicolinate reductase (Q3AYN5; by sequence model)
- Synechococcus sp. (strain RCC307): dapB, 4-hydroxy-tetrahydrodipicolinate reductase (A5GSL5; by sequence model)
- Synechocystis sp. (strain ATCC 27184 / PCC 6803 / Kazusa): dapB, 4-hydroxy-tetrahydrodipicolinate reductase (P72642; by sequence model)
- Syntrophobacter fumaroxidans (strain DSM 10017 / MPOB): dapB, 4-hydroxy-tetrahydrodipicolinate reductase (A0LEA6; by sequence model)
- Syntrophomonas wolfei subsp. wolfei (strain DSM 2245B / Goettingen): dapB, 4-hydroxy-tetrahydrodipicolinate reductase (Q0AXH2; by sequence model)
- Syntrophotalea carbinolica (strain DSM 2380 / NBRC 103641 / GraBd1) (Pelobacter carbinolicus): dapB, 4-hydroxy-tetrahydrodipicolinate reductase (Q3A1U6; by sequence model)
- Syntrophus aciditrophicus (strain SB): dapB, 4-hydroxy-tetrahydrodipicolinate reductase (Q2LTA0; by sequence model)
- Teredinibacter turnerae (strain ATCC 39867 / T7901): dapB, 4-hydroxy-tetrahydrodipicolinate reductase (C5BQ31; by sequence model)
- Thermobifida fusca (strain YX): dapB, 4-hydroxy-tetrahydrodipicolinate reductase (Q47RU3; by sequence model)
- Thermomicrobium roseum (strain ATCC 27502 / DSM 5159 / P-2): dapB, 4-hydroxy-tetrahydrodipicolinate reductase (B9KY70; by sequence model)
- Thermosipho africanus (strain TCF52B): dapB, 4-hydroxy-tetrahydrodipicolinate reductase (B7IF14; by sequence model)
- Thermosipho melanesiensis (strain DSM 12029 / CIP 104789 / BI429): dapB, 4-hydroxy-tetrahydrodipicolinate reductase (A6LP59; by sequence model)
- Thermosynechococcus vestitus (strain NIES-2133 / IAM M-273 / BP-1): dapB, 4-hydroxy-tetrahydrodipicolinate reductase (Q8DHH2; by sequence model)
- Thermotoga maritima (strain ATCC 43589 / DSM 3109 / JCM 10099 / NBRC 100826 / MSB8): dapB, 4-hydroxy-tetrahydrodipicolinate reductase (Q9X1K8; by sequence model)
- Thermotoga neapolitana (strain ATCC 49049 / DSM 4359 / NBRC 107923 / NS-E): dapB, 4-hydroxy-tetrahydrodipicolinate reductase (B9K866; by sequence model)
- Thermotoga petrophila (strain ATCC BAA-488 / DSM 13995 / JCM 10881 / RKU-1): dapB, 4-hydroxy-tetrahydrodipicolinate reductase (A5IM63; by sequence model)
- Thermotoga sp. (strain RQ2): dapB, 4-hydroxy-tetrahydrodipicolinate reductase (B1LBR0; by sequence model)
- Thioalkalivibrio sulfidiphilus (strain HL-EbGR7): dapB, 4-hydroxy-tetrahydrodipicolinate reductase (B8GNX3; by sequence model)
- Thiobacillus denitrificans (strain ATCC 25259 / T1): dapB, 4-hydroxy-tetrahydrodipicolinate reductase (Q3SJS2; by sequence model)
- Tolumonas auensis (strain DSM 9187 / NBRC 110442 / TA 4): dapB, 4-hydroxy-tetrahydrodipicolinate reductase (C4LCT8; by sequence model)
- Trichlorobacter lovleyi (strain ATCC BAA-1151 / DSM 17278 / SZ) (Geobacter lovleyi): dapB, 4-hydroxy-tetrahydrodipicolinate reductase (B3E935; by sequence model)
- Trichodesmium erythraeum (strain IMS101): dapB, 4-hydroxy-tetrahydrodipicolinate reductase (Q10YI1; by sequence model)
- Trichormus variabilis (strain ATCC 29413 / PCC 7937) (Anabaena variabilis): dapB, 4-hydroxy-tetrahydrodipicolinate reductase (Q3MFY8; by sequence model)
- Vibrio atlanticus (strain LGP32) (Vibrio splendidus (strain Mel32)): dapB, 4-hydroxy-tetrahydrodipicolinate reductase (B7VJ13; by sequence model)
- Vibrio campbellii (strain ATCC BAA-1116): dapB, 4-hydroxy-tetrahydrodipicolinate reductase (A7MXR0; by sequence model)
- Vibrio cholerae serotype O1 (strain ATCC 39315 / El Tor Inaba N16961): dapB, 4-hydroxy-tetrahydrodipicolinate reductase (Q9KPH7; by sequence model)
- Vibrio cholerae serotype O1 (strain ATCC 39541 / Classical Ogawa 395 / O395): dapB, 4-hydroxy-tetrahydrodipicolinate reductase (A5F5N9; by sequence model)
- Vibrio cholerae serotype O1 (strain M66-2): dapB, 4-hydroxy-tetrahydrodipicolinate reductase (C3LQT6; by sequence model)
- Vibrio parahaemolyticus serotype O3:K6 (strain RIMD 2210633): dapB, 4-hydroxy-tetrahydrodipicolinate reductase (Q87SF5; by sequence model)
- Vibrio vulnificus (strain CMCP6): dapB, 4-hydroxy-tetrahydrodipicolinate reductase (Q8DEM0; by sequence model)
- Vibrio vulnificus (strain YJ016): dapB, 4-hydroxy-tetrahydrodipicolinate reductase (Q7MNU2; by sequence model)
- Wigglesworthia glossinidia brevipalpis: dapB, 4-hydroxy-tetrahydrodipicolinate reductase (Q8D3H6; by sequence model)
- Wolbachia pipientis subsp. Culex pipiens (strain wPip): dapB, 4-hydroxy-tetrahydrodipicolinate reductase (B3CN84; by sequence model)
- Wolbachia pipientis wMel: dapB, 4-hydroxy-tetrahydrodipicolinate reductase (Q73I13; by sequence model)
- Wolbachia sp. subsp. Brugia malayi (strain TRS): dapB, 4-hydroxy-tetrahydrodipicolinate reductase (Q5GTA6; by sequence model)
- Wolbachia sp. subsp. Drosophila simulans (strain wRi): dapB, 4-hydroxy-tetrahydrodipicolinate reductase (C0R2S2; by sequence model)
- Wolinella succinogenes (strain ATCC 29543 / DSM 1740 / CCUG 13145 / JCM 31913 / LMG 7466 / NCTC 11488 / FDC 602W) (Vibrio succinogenes): dapB, 4-hydroxy-tetrahydrodipicolinate reductase (Q7MA63; by sequence model)
- Xanthomonas campestris pv. campestris (strain 8004): dapB, 4-hydroxy-tetrahydrodipicolinate reductase (Q4UU71; by sequence model)
- Xanthomonas campestris pv. campestris (strain ATCC 33913 / DSM 3586 / NCPPB 528 / LMG 568 / P 25): dapB, 4-hydroxy-tetrahydrodipicolinate reductase (Q8P9L3; by sequence model)
- Xanthomonas campestris pv. campestris (strain B100): dapB, 4-hydroxy-tetrahydrodipicolinate reductase (B0RSP5; by sequence model)
- Xanthomonas citri pv. citri (strain 306): dapB, 4-hydroxy-tetrahydrodipicolinate reductase (Q8PLE0; by sequence model)
- Xanthomonas euvesicatoria pv. vesicatoria (strain 85-10) (Xanthomonas campestris pv. vesicatoria): dapB, 4-hydroxy-tetrahydrodipicolinate reductase (Q3BUC6; by sequence model)
- Xylella fastidiosa (strain 9a5c): dapB, 4-hydroxy-tetrahydrodipicolinate reductase (Q9PEC3; by sequence model)
- Xylella fastidiosa (strain M12): dapB, 4-hydroxy-tetrahydrodipicolinate reductase (B0U565; by sequence model)
- Xylella fastidiosa (strain M23): dapB, 4-hydroxy-tetrahydrodipicolinate reductase (B2I841; by sequence model)
- Xylella fastidiosa (strain Temecula1 / ATCC 700964): dapB, 4-hydroxy-tetrahydrodipicolinate reductase (Q87EC0; by sequence model)
- Yersinia enterocolitica serotype O:8 / biotype 1B (strain NCTC 13174 / 8081): dapB, 4-hydroxy-tetrahydrodipicolinate reductase (A1JJE5; by sequence model)
- Yersinia pestis: dapB, 4-hydroxy-tetrahydrodipicolinate reductase (Q8ZIL6; by sequence model)
- Yersinia pestis (strain Pestoides F): dapB, 4-hydroxy-tetrahydrodipicolinate reductase (A4TQE9; by sequence model)
- Yersinia pestis bv. Antiqua (strain Angola): dapB, 4-hydroxy-tetrahydrodipicolinate reductase (A9R003; by sequence model)
- Yersinia pestis bv. Antiqua (strain Antiqua): dapB, 4-hydroxy-tetrahydrodipicolinate reductase (Q1C0I8; by sequence model)
- Yersinia pestis bv. Antiqua (strain Nepal516): dapB, 4-hydroxy-tetrahydrodipicolinate reductase (Q1CMU5; by sequence model)
- Yersinia pseudotuberculosis serotype I (strain IP32953): dapB, 4-hydroxy-tetrahydrodipicolinate reductase (Q66ER9; by sequence model)
- Yersinia pseudotuberculosis serotype IB (strain PB1/+): dapB, 4-hydroxy-tetrahydrodipicolinate reductase (B2K3N1; by sequence model)
- Yersinia pseudotuberculosis serotype O:1b (strain IP 31758): dapB, 4-hydroxy-tetrahydrodipicolinate reductase (A7FMD2; by sequence model)
- Yersinia pseudotuberculosis serotype O:3 (strain YPIII): dapB, 4-hydroxy-tetrahydrodipicolinate reductase (B1JKZ4; by sequence model)
- Zymomonas mobilis subsp. mobilis (strain ATCC 31821 / ZM4 / CP4): dapB, 4-hydroxy-tetrahydrodipicolinate reductase (Q5NPM9; by sequence model)

Literature: PMID:20503968, PMID:12962488, PMID:18250105
